# Transketolase (gene TKT, UniProt P29401, HMDBP00805, locus 3p14.3); also called TK

Organism: Homo sapiens
EC: 2.2.1.1
General function: Involved in catalytic activity
Specific function: Catalyzes the transfer of a two-carbon ketol group from a ketose donor to an aldose acceptor, via a covalent intermediate with the cofactor thiamine pyrophosphate.
Domains: Transket_pyr (PF02779), Transketolase_C (PF02780), Transketolase_N (PF00456)

## Reactions
reaction R01067 (experimental data)
reaction R01641 (experimental data)
reaction R01830 (experimental data)
reaction R06590 (experimental data)

## Pathways
Glucose-6-phosphate dehydrogenase deficiency (SMP00518); Pentose phosphate pathway (map00030); pentose phosphate pathway; Ribose-5-phosphate isomerase deficiency (SMP00519); Transaldolase deficiency (SMP00520); Warburg Effect (SMP00654)

## Associated metabolites
Calcium; Thiamine pyrophosphate; Sedoheptulose; D-Ribose 5-phosphate; Thiamine; Xylulose 5-phosphate; Fructose 6-phosphate; D-Erythrose 4-phosphate; D-Sedoheptulose 7-phosphate; Glyceraldehyde 3-phosphate; Magnesium; D-Ribulose 5-phosphate; Beta-D-Fructose 6-phosphate; Aminofructose 6-phosphate; Iminoerythrose 4-phosphate

## Gene Ontology
Biological process: glyceraldehyde-3-phosphate biosynthetic process; energy reserve metabolic process; xylulose biosynthetic process; ribose phosphate biosynthetic process; regulation of growth; pentose-phosphate shunt, non-oxidative branch
Cellular component: cytosol; endoplasmic reticulum membrane; nucleus; peroxisome
Function: catalytic activity
Molecular function: magnesium ion binding; transketolase activity; monosaccharide binding; cofactor binding; thiamine pyrophosphate binding; protein homodimerization activity
Process: metabolic process

## References
PMID 14702039, PMID 15489334, PMID 15592455, PMID 19608861, PMID 18669648, PMID 19690332, PMID 15302935, PMID 16916647, PMID 19413330, PMID 18083107, PMID 12665801, PMID 19534553, PMID 8419340, PMID 9115179, PMID 1567394